PYGL (Homo sapiens): relations recorded in PathBank
These relations were computed from reaction records, so a cited paper may support only one of the underlying steps.

PYGL catalyses a step that follows the step catalysed by FBP1; MAPK1; MAPK11; MAPK8; MINPP1; PPP1CA; PRKACB.
PYGL catalyses a step that precedes the step catalysed by G6PC1; GALT.